guca1a (ZFIN:ZDB-GENE-011128-5)
GO-CAM causal activity model. Organism: Danio rerio.

Annotated activities:
- guca1aa has calcium ion binding [direct assay: PMID 26061947]
- guca1aa has calcium sensitive guanylate cyclase activator activity [direct assay: PMID 21829700]
- guca1aa has guanylate cyclase activator activity [sequence similarity: PMID 15486694]